fadd (ZFIN:ZDB-GENE-070606-3)
Organism: Danio rerio
Type: Gene Ontology causal activity model

Annotated activities:
- fadd acts causally upstream of or within positive regulation of apoptotic process [direct assay: PMID 16888647]